MNXR182426: Glycerol-3-phosphate dehydrogenase

Reaction: sn-glycerol 3-phosphate (MNXM66) + plastoquinone-9 (MNXM732531) = plastoquinol A (MNXM680680) + dihydroxyacetone phosphate (MNXM77)
Not balanced or not checked.
Compounds:
- sn-glycerol 3-phosphate (MNXM66; chebi:57597), C3H7O6P, charge -2, SMILES O=P([O-])([O-])OC[C@H](O)CO
- plastoquinone-9 (MNXM732531; chebi:28377), C53H80O2, charge 0, SMILES CC(C)=CCC/C(C)=C/CC/C(C)=C/CC/C(C)=C/CC/C(C)=C/CC/C(C)=C/CC/C(C)=C/CC/C(C)=C/CC/C(C)=C/CC1=CC(=O)C(C)=C(C)C1=O
- plastoquinol A (MNXM680680; seedM:cpd29046)
- dihydroxyacetone phosphate (MNXM77; chebi:57642), C3H5O6P, charge -2, SMILES O=C(CO)COP(=O)([O-])[O-]
EC numbers: 1.1.5.3 (glycerol-3-phosphate dehydrogenase)

The same reaction in each source database:
- ModelSEED rxn37633 (Glycerol-3-phosphate dehydrogenase; RXN-9927.c.plantexp.CPDQT-459_PLASTOQUINONE-9): 2 H+ + Glycerol-3-phosphate + Plastoquinone A = Glycerone-phosphate + plastoquinol A
- ModelSEED rxn37638 (Glycerol-3-phosphate dehydrogenase; RXN-9927.w.plantexp.CPDQT-459_PLASTOQUINONE-9): 2 H+ + Glycerol-3-phosphate + Plastoquinone A = Glycerone-phosphate + plastoquinol A
